EC 3.2.1.122: maltose-6'-phosphate glucosidase (BRENDA) (part 1 of 2)
Reaction: alpha-maltose 6'-phosphate + H2O = D-glucose + D-glucose 6-phosphate
Class: Hydrolases > Glycosylases > Glycosidases, i.e. enzymes that hydrolyse O- and S-glycosyl compounds
Synonyms: 6-phospho-alpha-D-glucosidase, 6-phospho-alpha-glucosidase, 6-phosphoryl-O-alpha-D-glucopyranosyl:6phosphoglucohydrolase, 6-phosphoryl-O-alpha-D-glucopyranosyl:phosphoglucohydrolase, AglB, CDMP, GlvA, GlvG, MalH, maltose 6P hydrolase, maltose-6'-phosphate phosphatase, mapP, More, PagL, phospho-alpha-glucosidase
BRENDA pathways: metabolism of disaccharids
KEGG pathways: Starch and sucrose metabolism
MetaCyc pathways: trehalose degradation I (low osmolarity)

Wursch, P.; Koellreutter, B. Maltotriitol inhibition of maltose metabolism in Streptococcus mutans via maltose transport, amylomaltase and phospho-alpha-glucosidase activities (1985), Caries Res., 19, 439-449.
Organisms: Streptococcus mutans, Streptococcus mutans OMZ 176
Natural substrates and products: maltose 6'-phosphate + H2O -> D-glucose 6-phosphate + D-glucose (involved in maltose glycolysis, enzyme is induced by maltose) [Streptococcus mutans, Streptococcus mutans OMZ 176]
Substrates and products: maltose 6'-phosphate + H2O -> D-glucose 6-phosphate + D-glucose [Streptococcus mutans, Streptococcus mutans OMZ 176]
Inhibitors (-): maltotriitol (strong) [Streptococcus mutans]
pH optimum: 7 (assay at) [Streptococcus mutans]
Temperature optimum: 37 °C (assay at) [Streptococcus mutans]

Varrot, A.; Yamamoto, H.; Sekiguchi, J.; Thompson, J.; Davies, G.J. Crystallization and preliminary X-ray analysis of the 6-phospho-alpha-glucosidase from Bacillus subtilis (1999), Acta Crystallogr. Sect. D, 55, 1212-1214.
Organisms: Bacillus subtilis, Bacillus subtilis GlvA
Protein: GlvA [Bacillus subtilis, Bacillus subtilis GlvA]
Natural substrates and products: maltose 6'-phosphate + H2O -> D-glucose 6-phosphate + D-glucose (enzyme participates in the catabolism of phosphorylated alpha-glycosides accumulated via a phosphoenolpyruvate-dependent maltose phosphotransferase system) [Bacillus subtilis, Bacillus subtilis GlvA]
Substrates and products: maltose 6'-phosphate + H2O -> D-glucose 6-phosphate + D-glucose [Bacillus subtilis, Bacillus subtilis GlvA]; trehalose 6-phosphate + H2O -> ? [Bacillus subtilis, Bacillus subtilis GlvA]
Cofactors: requires a divalent metal ion, e.g. Mn2+ [Bacillus subtilis]; NADH (requirement) [Bacillus subtilis]
Metals and ions: Mn2+ (requirement, permits formation of the active tetramer of GlvA from its inactive dimeric state) [Bacillus subtilis]; requires a divalent metal ion, e.g. Mn2+ [Bacillus subtilis]
Subunits: dimer (inactive state) [Bacillus subtilis]; tetramer (4 * 50513, native GlvA is active as tetramer) [Bacillus subtilis]
Molecular weight: 50513 Da (4 * 50513, native GlvA is active as tetramer) [Bacillus subtilis]
Crystal structure: recombinant GlvA expressed in Escherichia coli, vapour-phase diffusion using the hanging-drop method, NAD/Mn2+-dependent crystal form [Bacillus subtilis]
Cloning: glvA gene, formerly glv1, is encoded within the maltose PEP-PTS operon, it is cloned and overexpressed in Escherichia coli, glvA encodes a 449 amino acid protein [Bacillus subtilis]
Purification: recombinant GlvA expressed in Escherichia coli [Bacillus subtilis]
Names used: GlvA [Bacillus subtilis]

Thompson, J.; Gentry-Weeks, C.R.; Nguyen, N.Y.; Folk, J.E.; Robrish, S.A. Purification from Fusobacterium mortiferum ATCC 25557 of a 6-phosphoryl-O-alpha-D-glucopyranosyl:6-phosphoglucohydrolase that hydrolyzes maltose 6-phosphate and related phospho-alpha-D-glucosides (1995), J. Bacteriol., 177, 2505-2512.
Organisms: Fusobacterium mortiferum
Protein: strain ATCC 25557
Natural substrates and products: maltose 6'-phosphate + H2O -> D-glucose 6-phosphate + D-glucose (in the pathway of maltose fermentation)
Substrates and products: maltose 6'-phosphate + H2O -> D-glucose 6-phosphate + D-glucose (broad substrate specificity; product: molar ratio is 1:1); not: nonphosphorylated alpha- and beta-glycosides, p-nitrophenyl-beta-D-glucopyranoside 6-phosphate, p-nitrophenyl-alpha-D-mannopyranoside 6-phosphate, very poor substrate: p-nitrophenyl-alpha-D-galactopyranoside 6-phosphate; p-nitrophenyl-alpha-D-glucopyranoside 6-phosphate + H2O -> alpha-D-glucose 6-phosphate + p-nitrophenol (product: molar ratio is 1:1); p-nitrophenyl-alpha-D-glucopyranoside 6-phosphate + H2O -> alpha-D-glucose 6-phosphate + p-nitrophenol (product: yellow product); palatinose 6'-phosphate + H2O -> D-glucose 6-phosphate + D-fructose; sucrose 6-phosphate + H2O -> D-glucose 6-phosphate + D-fructose (hydrolysis to yield D-glucose 6-phosphate and aglycone moiety in 1:1 molar ratio); trehalose 6-phosphate + H2O -> ? (hydrolysis to yield D-glucose 6-phosphate and aglycone moiety in 1:1 molar ratio); turanose 6'-phosphate + H2O -> D-glucose 6-phosphate + D-fructose
Metals and ions: Co2+ (activates); Fe2+ (activates); Mn2+ (activates); not activated by Sr2+; metal-dependent; not activated by Mg2+, Zn2+ or Ca2+; Ni2+ (activates)
Activators (+): growth on alpha-glycosides, such as maltose, alpha-methylglycoside, trehalose, turanose and palatinose, increases dramatically enzyme synthesis
Inhibitors (-): air (exposure to air rapidly inactivates); sulfhydryl-reactive agent (rapidly inactivates)
KM: 0.9 mM for maltose 6'-phosphate (pH 7, 37°C); 2 mM for p-nitrophenyl-alpha-D-glucopyranoside 6-phosphate (pH 7, 37°C)
Specific activity: 1.67 µmol/min/mg (at room temperature, p-nitrophenyl-alpha-D-glucopyranoside 6-phosphate hydrolysis)
Subunits: x * 49000, SDS-PAGE
Molecular weight: 49000 Da (x * 49000, SDS-PAGE)
pH optimum: 7-7.5 (maximum rate of p-nitrophenyl-alpha-D-glucopyranoside 6-phosphate hydrolysis); 7 (assay at)
Temperature optimum: 37 °C (assay at); 40 °C (maximum rate of p-nitrophenyl-alpha-D-glucopyranoside 6-phosphate hydrolysis)
pI: 4.9 (analytical isoelectric focusing)
Stability: dialysis and storage overnight results in 90% loss of activity; freezing and thawing from -20°C retains 50% of initial activity; inclusion of dithiothreitol and Mn2+ in chromatography buffers stabilizes during purification; purification by Rotofor isoelectric focusing inactivates
Storage: -20°C, 25 mM HEPES buffer, pH 7.5, 1 mM Mn2+, 1 mM dithiothreitol, several weeks, stable; storage overnight, 90% loss of activity
Oxidation stability: O2-sensitive enzyme, rapidly inactivated by exposure to air
Cloning: gene encoding maltose 6P hydrolase, a 441 residues protein, is cloned, sequenced and actively expressed in Escherichia coli
Purification: 6fold, dithiothreitol and Mn2+ is required for stabilization during purification

Bouma, C.L.; Reizer, J.; Reizer, A.; Robrish, S.A.; Thompson, J. 6-Phospho-alpha-D-glucosidase from Fusobacterium mortiferum: Cloning, expression, and assignment to family 4 of the glycosylhydrolases (1997), J. Bacteriol., 179, 4129-4137.
Organisms: Fusobacterium mortiferum
Protein: malH (O06901) (strain ATCC 25557, MalH)
Natural substrates and products: carbohydrate metabolism
Substrates and products: 4-methylumbelliferyl-alpha-D-glucopyranoside 6-phosphate + H2O -> alpha-D-glucose 6-phosphate + 4-methylumbelliferone (product: fluorescent product); maltose 6'-phosphate + H2O -> D-glucose 6-phosphate + D-glucose (broad substrate specificity; product: molar ratio is 1:1); p-nitrophenyl-alpha-D-glucopyranoside 6-phosphate + H2O -> alpha-D-glucose 6-phosphate + p-nitrophenol (product: yellow product); trehalose 6-phosphate + H2O -> ?
Metals and ions: Co2+ (requires Fe2+, Mn2+, Co2+ or Ni2+); Fe2+ (requires Fe2+, Mn2+, Co2+ or Ni2+); Mn2+ (requires Fe2+, Mn2+, Co2+ or Ni2+); Ni2+ (requires Fe2+, Mn2+, Co2+ or Ni2+)
Activators (+): growth on alpha-glycosides, such as maltose, alpha-methylglycoside, trehalose, turanose and palatinose, increases dramatically enzyme synthesis
Inhibitors (-): air (exposure to air rapidly inactivates)
Subunits: x * 49000, SDS-PAGE; x * 49718, calculated from the amino acid sequence
Molecular weight: 49000 Da (x * 49000, SDS-PAGE); 49718 Da (x * 49718, calculated from the amino acid sequence)
pH optimum: 7 (assay at)
Temperature optimum: 37 °C (assay at)
pI: 4.9 (analytical isoelectric focusing); 5.5 (amino acid sequence)
Stability: dialysis and storage overnight results in 90% loss of activity
Oxidation stability: O2-sensitive enzyme, rapidly inactivated by exposure to air
Cloning: malH gene encodes maltose 6P hydrolase, a 441 residues protein, and is cloned, sequenced and expressed in Escherichia coli XLOLR
Names used: MalH; belongs to familiy 4 of the glycosylhydrolase superfamily

Pikis, A.; Immel, S.; Robrish, S.A.; Thompson, J. Metabolism of sucrose and its five isomers by Fusobacterium mortiferum (2002), Microbiology, 148, 843-852.
Organisms: Escherichia coli, Fusobacterium mortiferum, Klebsiella pneumoniae
Protein: glvA (Q8XEI0) (enterohaemorrhagic strain O157:H7, GlvG) [Escherichia coli]; malH (O06901) (strain ATCC 25557, MalH) [Fusobacterium mortiferum]; aglB (Q9AGA6) (strain ATCC 23357, AglB) [Klebsiella pneumoniae]
Natural substrates and products: carbohydrate metabolism [Fusobacterium mortiferum]
Substrates and products: 4-methylumbelliferyl-alpha-D-glucopyranoside 6-phosphate + H2O -> alpha-D-glucose 6-phosphate + 4-methylumbelliferone (product: fluorescent product) [Fusobacterium mortiferum]; leucrose 6'-phosphate + H2O -> D-glucose 6-phosphate + D-fructose [Fusobacterium mortiferum, Klebsiella pneumoniae]; maltulose 6'-phosphate + H2O -> D-glucose 6-phosphate + D-fructose [Fusobacterium mortiferum, Klebsiella pneumoniae]; not: cellobiose 6-phosphate, gentiobiose 6-phosphate [Fusobacterium mortiferum]; not: D-glucose, D-fructose, non-phosphorylated sucrose isomers [Fusobacterium mortiferum]; substrate specificity, not: sucrose 6-phosphate [Fusobacterium mortiferum, Klebsiella pneumoniae]; p-nitrophenyl-alpha-D-glucopyranoside 6-phosphate + H2O -> alpha-D-glucose 6-phosphate + p-nitrophenol (product: yellow product) [Fusobacterium mortiferum, Klebsiella pneumoniae]; p-nitrophenyl-beta-D-glucopyranoside 6-phosphate + H2O -> beta-D-glucose 6-phosphate + p-nitrophenol [Fusobacterium mortiferum]; palatinose 6'-phosphate + H2O -> D-glucose 6-phosphate + D-fructose [Fusobacterium mortiferum, Klebsiella pneumoniae]; trehalulose 6'-phosphate + H2O -> alpha-D-glucose 6-phosphate + D-fructose [Fusobacterium mortiferum, Klebsiella pneumoniae]; turanose 6'-phosphate + H2O -> D-glucose 6-phosphate + D-fructose [Fusobacterium mortiferum, Klebsiella pneumoniae]
Cofactors: requires a divalent metal ion, e.g. Mn2+ [Fusobacterium mortiferum]; NAD+ [Klebsiella pneumoniae]; NAD+ (cofactor, requirement) [Fusobacterium mortiferum]
Metals and ions: Co2+ [Klebsiella pneumoniae]; Co2+ (activates) [Fusobacterium mortiferum]; Mn2+ [Klebsiella pneumoniae]; Mn2+ (cofactor, requirement) [Fusobacterium mortiferum]; metal-dependent [Fusobacterium mortiferum, Klebsiella pneumoniae]; requires a divalent metal ion, e.g. Mn2+ [Fusobacterium mortiferum]; Ni2+ [Klebsiella pneumoniae]; Ni2+ (activates) [Fusobacterium mortiferum]
Activators (+): MalH is induced during growth on the sucrose isomers trehalulose, turanose, maltulose, leucrose and palatinose, but not on sucrose [Fusobacterium mortiferum]
Specific activity: 2.9 µmol/min/mg (pH 7.5, 37°C, recombinant MalH, p-nitrophenyl-alpha-D-glucopyranoside 6-phosphate hydrolysis) [Fusobacterium mortiferum]
Subunits: x * 49256, calculated from the amino acid sequence [Klebsiella pneumoniae]; x * 49386, calculated from the amino acid sequence [Escherichia coli]; tetramer (4 * 50000, SDS-PAGE) [Fusobacterium mortiferum]; tetramer (4 * 49712, calculated from the amino acid sequence) [Fusobacterium mortiferum]
Molecular weight: 49256 Da (x * 49256, calculated from the amino acid sequence) [Klebsiella pneumoniae]; 49386 Da (x * 49386, calculated from the amino acid sequence) [Escherichia coli]; 49712 Da (4 * 49712, calculated from the amino acid sequence) [Fusobacterium mortiferum]; 50000 Da (4 * 50000, SDS-PAGE) [Fusobacterium mortiferum]
pH optimum: 7.5 (assay at) [Fusobacterium mortiferum, Klebsiella pneumoniae]
Temperature optimum: 37 °C (assay at) [Fusobacterium mortiferum]
Stability: unstable enzyme [Fusobacterium mortiferum]
Cloning: structural organization of the putative alpha-glycoside operon [Klebsiella pneumoniae, Escherichia coli]; structural organization of the putative alpha-glycoside operon, gene malH is adjacent to malB and malR, malH gene is cloned and expressed in Escherichia coli PEP43 [Fusobacterium mortiferum]
Purification: recombinant MalH expressed in Escherichia coli PEP43 [Fusobacterium mortiferum]
Names used: AglB [Klebsiella pneumoniae]; GlvG [Escherichia coli]; MalH [Fusobacterium mortiferum]; belongs to familiy 4 of the glycosylhydrolase superfamily [Fusobacterium mortiferum, Klebsiella pneumoniae]

Thompson, J.; Robrish, S.A.; Immel, S.; Lichtenthaler, F.W.; Hall, B.G.; Pikis, A. Metabolism of sucrose and its five linkage-isomeric alpha-D-glucosyl-D-fructoses by Klebsiella pneumoniae. Participation and properties of sucrose-6-phosphate hydrolase and phospho-alpha-glucosidase (2001), J. Biol. Chem., 276, 37415-37425.
Organisms: Klebsiella pneumoniae
Protein: aglB (Q9AGA6) (strain ATCC 23357, AglB)
Natural substrates and products: AglB and AglA, an enzyme II(CB) component of the PEP:PTS, facilitate the phosphorylative translocation and subsequent cleavage of phosphorylated isomers of sucrose and related alpha-glycosides
Substrates and products: 6-O-(6-O-phosphono-alpha-D-glucopyranosyl)-beta-D-fructofuranose + H2O -> ?; isomaltose 6'-phosphate + H2O -> alpha-D-glucopyranosyl 6-phosphate + D-glucose; leucrose 6'-phosphate + H2O -> D-glucose 6-phosphate + D-fructose; maltitol 6-phosphate + H2O -> alpha-D-glucopyranosyl 6-phosphate + D-glucitol; maltose 6'-phosphate + H2O -> D-glucose 6-phosphate + D-glucose (broad substrate specificity); maltulose 6'-phosphate + H2O -> D-glucose 6-phosphate + D-fructose; substrate specificity, not: sucrose 6-phosphate; p-nitrophenyl-alpha-D-glucopyranoside 6-phosphate + H2O -> alpha-D-glucose 6-phosphate + p-nitrophenol (product: yellow product); palatinose 6'-phosphate + H2O -> D-glucose 6-phosphate + D-fructose; trehalose 6-phosphate + H2O -> ?; trehalulose 6'-phosphate + H2O -> alpha-D-glucose 6-phosphate + D-fructose; turanose 6'-phosphate + H2O -> D-glucose 6-phosphate + D-fructose (product: molar ratio is 1:1)
Cofactors: NAD+ (NAD+-dependent)
Metals and ions: Co2+ (requires Mn2+, Co2+ or Ni2+); Mn2+ (requires Mn2+, Co2+ or Ni2+); metal-dependent; not activated by Mg2+, Zn2+ or Ca2+; Ni2+ (requires Mn2+, Co2+ or Ni2+)
KM: 0.05 mM for p-nitrophenyl-alpha-D-glucopyranoside 6-phosphate (pH 7.5); 0.82 mM for maltitol 6-phosphate (pH 7.5); 1.16 mM for trehalose 6-phosphate (pH 7.5); 1.2 mM for maltulose 6'-phosphate (pH 7.5); 1.23 mM for trehalulose 6'-phosphate (pH 7.5); 1.68 mM for 3-O-(6-O-phosphono-alpha-D-glucopyranosyl)-alpha-D-fructofuranose (pH 7.5); 2.42 mM for 6-O-(6-O-phosphono-alpha-D-glucopyranosyl)-beta-D-fructofuranose (pH 7.5); 3.08 mM for maltose 6'-phosphate (pH 7.5); 4.48 mM for isomaltose 6'-phosphate (pH 7.5); 5.63 mM for leucrose 6'-phosphate (pH 7.5)
Specific activity: 4.15 µmol/min/mg (pH 7.5, recombinant AglB, p-nitrophenyl-alpha-D-glucopyranoside 6-phosphate hydrolysis)
Subunits: dimer (catalytically active homodimer); dimer (2 * 49256, calculated from the amino acid sequence); dimer (2 * 50000, SDS-PAGE and Western blot analysis)
Molecular weight: 49256 Da (2 * 49256, calculated from the amino acid sequence); 50000 Da (2 * 50000, SDS-PAGE and Western blot analysis); 100000 Da (about, gel filtration)
pH optimum: 7.5 (assay at)
Temperature optimum: 36 °C (in 0.1 M Tris-HCl or HEPES buffer, pH 7.5, 0.1 mM NAD+, 1 mM Mn2+)
pI: 5.4 (2 species with pI values of 5.4 and 5.6, analytical isoelectric focusing); 5.69 (theoretical pI deduced from the amino acid composition)
Stability: inclusion of 0.1 mM NAD+ and 1 mM Mn2+ in all buffers stabilizes during purification
Cloning: aglB gene is cloned, sequenced and expressed in Escherichia coli TOP 10; structural organization of the putative alpha-glycoside operon
Purification: recombinant AglB expressed in Escherichia coli TOP 10, 3.4fold
Names used: AglB; belongs to familiy 4 of the glycosylhydrolase superfamily

Thompson, J.; Hess, S.; Pikis, A. Genes malh and pagl of Clostridium acetobutylicum ATCC 824 encode NAD+- and Mn2+-dependent phospho-alpha-glucosidase(s) (2004), J. Biol. Chem., 279, 1553-1561.
Organisms: Clostridium acetobutylicum
Protein: pagL (Q97DP6), malH (Q97LM4) (pagL (Q97DP6): strain ATCC 824, PagL, i.e. phospho-alpha-glucosidase; malH (Q97LM4): strain ATCC 824, MalH, i.e. maltose 6-phosphate hydrolase)
Natural substrates and products: MalH participates in dissimilation of maltose and sucrose isomers, PagL not
Substrates and products: 4-methylumbelliferyl-alpha-D-glucopyranoside 6-phosphate + H2O -> alpha-D-glucose 6-phosphate + 4-methylumbelliferone; 6-O-(6-O-phosphono-alpha-D-glucopyranosyl)-beta-D-fructofuranose + H2O -> ?; leucrose 6'-phosphate + H2O -> D-glucose 6-phosphate + D-fructose; maltose 6'-phosphate + H2O -> D-glucose 6-phosphate + D-glucose; maltulose 6'-phosphate + H2O -> D-glucose 6-phosphate + D-fructose; not: methyl-beta-glucose 6-phosphate; not: cellobiose 6-phosphate, gentiobiose 6-phosphate; only MalH catalyzes the hydrolysis of disaccharide 6-phosphates formed via the phosphoenolpyruvate-dependent:sugar phosphotransferase system, not PagL; substrate specificity, not: sucrose 6-phosphate; p-nitrophenyl-alpha-D-glucopyranoside 6-phosphate + H2O -> alpha-D-glucose 6-phosphate + p-nitrophenol (MalH and PagL, Cys-169 and Asp-170 are essential for hydrolysis; product: yellow product); p-nitrophenyl-alpha-D-glucopyranoside 6-phosphate + H2O -> alpha-D-glucose 6-phosphate + p-nitrophenol (only substrate; product: yellow product); palatinose 6'-phosphate + H2O -> D-glucose 6-phosphate + D-fructose; trehalulose 6'-phosphate + H2O -> alpha-D-glucose 6-phosphate + D-fructose; turanose 6'-phosphate + H2O -> D-glucose 6-phosphate + D-fructose
Cofactors: NAD+ (NAD+-dependent)
Metals and ions: Mn2+ (cofactor, requirement)
Activators (+): dithiothreitol (dithiothreitol-dependent); differential expression of MalH and PagL during growth on various sugars, enzyme induction, nucleotide specificity for activation of MalH and PagL
KM: 0.028 mM for p-nitrophenyl-alpha-D-glucopyranoside 6-phosphate (pH 7, 37°C); 0.058 mM for p-nitrophenyl-alpha-D-glucopyranoside 6-phosphate (pH 7, 37°C); 0.82 mM for 3-O-(6-O-phosphono-alpha-D-glucopyranosyl)-alpha-D-fructofuranose (pH 7, 37°C); 1.11 mM for maltulose 6'-phosphate (pH 7, 37°C); 1.87 mM for leucrose 6'-phosphate (pH 7, 37°C); 1.92 mM for trehalulose 6'-phosphate (pH 7, 37°C); 1.95 mM for maltose 6'-phosphate (pH 7, 37°C); 2.47 mM for 6-O-(6-O-phosphono-alpha-D-glucopyranosyl)-beta-D-fructofuranose (pH 7, 37°C)
Specific activity: 4.9 µmol/min/mg (pH 7.5, 37°C, recombinant MalH, p-nitrophenyl-alpha-D-glucopyranoside 6-phosphate hydrolysis)
Variants: C169S (catalytically inactive MalH mutant); D170N (catalytically inactive MalH mutant); M171V (MalH mutant with reduced activity); P172A (MalH mutant with reduced activity)
Subunits: tetramer (4 * 51155, recombinant PagL, predicted from the amino acid sequence); tetramer (4 * 49972, recombinant MalH, predicted from the amino acid sequence); tetramer (4 * 50038, recombinant MalH, electrospray ionization mass spectrometry); tetramer (4 * 51205, recombinant PagL, electrospray ionization mass spectrometry); tetramer (4 * 50000, recombinant MalH and PagL, SDS-PAGE)
Molecular weight: 49972 Da (4 * 49972, recombinant MalH, predicted from the amino acid sequence); 50000 Da (4 * 50000, recombinant MalH and PagL, SDS-PAGE); 50038 Da (4 * 50038, recombinant MalH, electrospray ionization mass spectrometry); 51155 Da (4 * 51155, recombinant PagL, predicted from the amino acid sequence); 51205 Da (4 * 51205, recombinant PagL, electrospray ionization mass spectrometry); 200000 Da (about, MalH and PagL, HPLC gel filtration)
pH optimum: 7.5 (assay at)
Temperature optimum: 37 °C (assay at)
Cloning: genes malh and pagl encoding maltose 6-phosphate hydrolase MalH and phospho-alpha-glucosidase PagL are cloned, sequenced and expressed in Escherichia coli PEP43, the 2 genes reside in separate operons, molecular organization of the operons mal and pagl
Purification: recombinant MalH expressed in Escherichia coli PEP43; recombinant PagL expressed in Escherichia coli PEP43
Names used: MalH; belongs to familiy 4 of the glycosylhydrolase superfamily; PagL

Rajan, S.S.; Yang, X.; Collart, F.; Yip, V.L.Y.; Withers, S.G.; Varrot, A.; Thompson, J.; Davies, G.J.; Anderson, W.F. Novel catalytic mechanism of glycoside hydrolysis based on the structure of an NAD+/Mn2+-dependent phospho-alpha-glucosidase from Bacillus subtilis (2004), Structure, 12, 1619-1629.
Organisms: Bacillus subtilis
Protein: glvA (P54716)
Natural substrates and products: maltose 6'-phosphate + H2O -> D-glucose + D-glucose 6-phosphate
Cofactors: NAD+
Metals and ions: Mn2+ (essential for activity)
Activators (+): Mn2+
Subunits: tetramer (alpha4, crystal structure)
Crystal structure: in the presence and absence of its known ligands, resolution at 2.05 A
Cloning: expression in Escherichia coli
Purification: recombinant enzyme
Names used: 6-phospho-alpha-glucosidase; GlvA; phospho-alpha-glucosidase

Yip, V.L.; Thompson, J.; Withers, S.G. Mechanism of GlvA from Bacillus subtilis: a detailed kinetic analysis of a 6-phospho-alpha-glucosidase from glycoside hydrolase family 4 (2007), Biochemistry, 46, 9840-9852.
Organisms: Bacillus subtilis
Substrates and products: 3,4-dinitrophenyl 6-phospho-alpha-D-glucoside + H2O -> 3,4-dinitrophenol + alpha-D-glucose 6-phosphate; 4-nitrophenyl 6-phospho-alpha-D-glucoside + H2O -> 4-nitrophenol + alpha-D-glucose; 4-nitrophenyl 6-phospho-beta-D-glucoside + H2O -> 4-nitrophenol + beta-D-glucose 6-phosphate; maltose 6'-phosphate + H2O -> D-glucose 6-phosphate + D-glucose; methyl 6-phospho-alpha-D-glucoside + H2O -> methanol + alpha-D-glucose 6-phosphate; phenyl 6-phospho-alpha-D-glucoside + H2O -> phenol + alpha-D-glucose 6-phosphate
Cofactors: not activated by NADH; NAD+
Metals and ions: Mn2+
Inhibitors (-): cellobiose 6'-phosphate (competitive inhibitor); methyl 6-phospho-alpha-D-glucoside (competitive inhibitor)
Ki: 0.03 mM for cellobiose 6'-phosphate; 0.075 mM for methyl 6-phospho-alpha-D-glucoside
KM: 0.004 mM for 3,4-dinitrophenyl 6-phospho-alpha-D-glucoside (at 37°C in Tris-HCl buffer, pH 8.4); 0.012 mM for 3,4-dinitrophenyl 6-phospho-alpha-D-glucoside (at 37°C in HEPES buffer, pH 7.5); 0.014 mM for 4-nitrophenyl 6-phospho-alpha-D-glucoside (at 37°C in Tris-HCl buffer, pH 8.4); 0.038 mM for phenyl 6-phospho-alpha-D-glucoside (at 37°C in Tris-HCl buffer, pH 8.4); 0.052 mM for 4-nitrophenyl 6-phospho-alpha-D-glucoside (at 37°C in HEPES buffer, pH 7.5); 0.069 mM for phenyl 6-phospho-alpha-D-glucoside (at 37°C in HEPES buffer, pH 7.5); 0.36 mM for maltose 6'-phosphate (at 37°C in Tris-HCl buffer, pH 8.4); 0.4 mM for maltose 6'-phosphate (at 37°C in HEPES buffer, pH 7.5); 0.5 mM for methyl 6-phospho-alpha-D-glucoside (at 37°C in Tris-HCl buffer, pH 8.4); 0.61 mM for methyl 6-phospho-alpha-D-glucoside (at 37°C in HEPES buffer, pH 7.5)
kcat: 0.26 s-1 for phenyl 6-phospho-alpha-D-glucoside (at 37°C in Tris-HCl buffer, pH 8.4); 0.42 s-1 for methyl 6-phospho-alpha-D-glucoside (at 37°C in HEPES buffer, pH 7.5); 0.7 s-1 for 4-nitrophenyl 6-phospho-alpha-D-glucoside (at 37°C in HEPES buffer, pH 7.5); 0.72 s-1 for 3,4-dinitrophenyl 6-phospho-alpha-D-glucoside (at 37°C in HEPES buffer, pH 7.5); 0.81 s-1 for 3,4-dinitrophenyl 6-phospho-alpha-D-glucoside (at 37°C in Tris-HCl buffer, pH 8.4); 0.85 s-1 for 4-nitrophenyl 6-phospho-alpha-D-glucoside (at 37°C in Tris-HCl buffer, pH 8.4); 0.9 s-1 for phenyl 6-phospho-alpha-D-glucoside (at 37°C in HEPES buffer, pH 7.5); 1.1 s-1 for methyl 6-phospho-alpha-D-glucoside (at 37°C in Tris-HCl buffer, pH 8.4); 1.3 s-1 for maltose 6'-phosphate (at 37°C in HEPES buffer, pH 7.5); 1.3 s-1 for maltose 6'-phosphate (at 37°C in Tris-HCl buffer, pH 8.4)
pH range: 4-10
Names used: 6-phospho-alpha-glucosidase; GlvA

Pikis, A.; Hess, S.; Arnold, I.; Erni, B.; Thompson, J. Genetic requirements for growth of Escherichia coli K12 on methyl-alpha-D-glucopyranoside and the five alpha-D-glucosyl-D-fructose isomers of sucrose (2006), J. Biol. Chem., 281, 17900-17908.
Organisms: Klebsiella pneumoniae
Protein: aglB (Q9AGA6)
Substrates and products: leucrose 6'-phosphate + H2O -> ?; maltose 6'-phosphate + H2O -> ?; maltulose 6'-phosphate + H2O -> ?; methyl-alpha-D-glucopyranoside + H2O -> methanol + alpha-D-glucose; sucrose 6'-phosphate is not a substrate for AglB; p-nitrophenyl alpha-D-glucopyranoside 6-phosphate + H2O -> p-nitrophenol + alpha-D-glucose 6-phosphate; palatinose 6'-phosphate + H2O -> ?; trehalulose 6'-phosphate + H2O -> ?; turanose 6'-phosphate + H2O -> ?
Specific activity: 0.0198 µmol/min/mg (with methyl-alpha-D-glucopyranoside as substrate and MG-1655 (pAP2) grown previously on glucose); 0.0203 µmol/min/mg (with leucrose 6'-phosphate as substrate and MG-1655 (pAP2) grown previously on glucose); 0.0225 µmol/min/mg (with methyl-alpha-D-glucopyranoside as substrate and MG-1655 (pAP2) grown previously on methyl-alpha-D-glucopyranoside); 0.0246 µmol/min/mg (with p-nitrophenyl alpha-D-glucopyranoside 6-phosphate as substrate and MG-1655 (pAP2) grown previously on methyl-alpha-D-glucopyranoside); 0.0259 µmol/min/mg (with leucrose 6'-phosphate as substrate and MG-1655 (pAP2) grown previously on methyl-alpha-D-glucopyranoside); 0.027 µmol/min/mg (with p-nitrophenyl alpha-D-glucopyranoside 6-phosphate as substrate and MG-1655 (pAP2) grown previously on glucose); 0.0276 µmol/min/mg (with methyl-alpha-D-glucopyranoside as substrate and MG-1655 (pAP2) grown previously on palatinose); 0.0289 µmol/min/mg (with methyl-alpha-D-glucopyranoside as substrate and MG-1655 (pAP2) grown previously on maltose); 0.0318 µmol/min/mg (with leucrose 6'-phosphate as substrate and MG-1655 (pAP2) grown previously on palatinose); 0.034 µmol/min/mg (with leucrose 6'-phosphate as substrate and MG-1655 (pAP2) grown previously on maltose); 0.0355 µmol/min/mg (with maltose 6'-phosphate as substrate and MG-1655 (pAP2) grown previously on glucose); 0.0361 µmol/min/mg (with methyl-alpha-D-glucopyranoside as substrate and MG-1655 (pAP2) grown previously on leucrose); 0.0375 µmol/min/mg (with leucrose 6'-phosphate as substrate and MG-1655 (pAP2) grown previously on leucrose); 0.0418 µmol/min/mg (with trehalulose 6'-phosphate as substrate and MG-1655 (pAP2) grown previously on glucose); 0.0453 µmol/min/mg (with maltose 6'-phosphate as substrate and MG-1655 (pAP2) grown previously on methyl-alpha-D-glucopyranoside); 0.0456 µmol/min/mg (with palatinose 6'-phosphate as substrate and MG-1655 (pAP2) grown previously on leucrose); 0.0466 µmol/min/mg (with p-nitrophenyl alpha-D-glucopyranoside 6-phosphate as substrate and MG-1655 (pAP2) grown previously on maltose); 0.0484 µmol/min/mg (with palatinose 6'-phosphate as substrate and MG-1655 (pAP2) grown previously on glucose); 0.0489 µmol/min/mg (with palatinose 6'-phosphate as substrate and MG-1655 (pAP2) grown previously on palatinose); 0.0502 µmol/min/mg (with palatinose 6'-phosphate as substrate and MG-1655 (pAP2) grown previously on methyl-alpha-D-glucopyranoside); 0.0513 µmol/min/mg (with p-nitrophenyl alpha-D-glucopyranoside 6-phosphate as substrate and MG-1655 (pAP2) grown previously on palatinose); 0.0538 µmol/min/mg (with maltose 6'-phosphate as substrate and MG-1655 (pAP2) grown previously on maltose); 0.0565 µmol/min/mg (with maltose 6'-phosphate as substrate and MG-1655 (pAP2) grown previously on palatinose); 0.062 µmol/min/mg (with palatinose 6'-phosphate as substrate and MG-1655 (pAP2) grown previously on maltose); 0.063 µmol/min/mg (with trehalulose 6'-phosphate as substrate and MG-1655 (pAP2) grown previously on methyl-alpha-D-glucopyranoside); 0.0642 µmol/min/mg (with p-nitrophenyl alpha-D-glucopyranoside 6-phosphate as substrate and MG-1655 (pAP2) grown previously on leucrose); 0.0643 µmol/min/mg (with maltose 6'-phosphate as substrate and MG-1655 (pAP2) grown previously on leucrose); 0.065 µmol/min/mg (with sucrose 6'-phosphate as substrate and MG-1655 (pAP2) grown previously on palatinose); 0.0664 µmol/min/mg (with maltulose 6'-phosphate as substrate and MG-1655 (pAP2) grown previously on glucose); 0.069 µmol/min/mg (with sucrose 6'-phosphate as substrate and MG-1655 (pAP2) grown previously on methyl-alpha-D-glucopyranoside); 0.072 µmol/min/mg (with sucrose 6'-phosphate as substrate and MG-1655 (pAP2) grown previously on glucose); 0.0725 µmol/min/mg (with trehalulose 6'-phosphate as substrate and MG-1655 (pAP2) grown previously on palatinose); 0.075 µmol/min/mg (with sucrose 6'-phosphate as substrate and MG-1655 (pAP2) grown previously on leucrose); 0.08 µmol/min/mg (with maltulose 6'-phosphate as substrate and MG-1655 (pAP2) grown previously on methyl-alpha-D-glucopyranoside)
Specific activity: 0.0823 µmol/min/mg (with maltulose 6'-phosphate as substrate and MG-1655 (pAP2) grown previously on palatinose); 0.088 µmol/min/mg (with sucrose 6'-phosphate as substrate and MG-1655 (pAP2) grown previously on maltose); 0.088 µmol/min/mg (with trehalulose 6'-phosphate as substrate and MG-1655 (pAP2) grown previously on leucrose); 0.0997 µmol/min/mg (with trehalulose 6'-phosphate as substrate and MG-1655 (pAP2) grown previously on maltose); 0.1019 µmol/min/mg (with maltulose 6'-phosphate as substrate and MG-1655 (pAP2) grown previously on maltose); 0.1045 µmol/min/mg (with maltulose 6'-phosphate as substrate and MG-1655 (pAP2) grown previously on leucrose); 0.1187 µmol/min/mg (with turanose 6'-phosphate as substrate and MG-1655 (pAP2) grown previously on methyl-alpha-D-glucopyranoside); 0.124 µmol/min/mg (with turanose 6'-phosphate as substrate and MG-1655 (pAP2) grown previously on glucose); 0.1363 µmol/min/mg (with turanose 6'-phosphate as substrate and MG-1655 (pAP2) grown previously on palatinose); 0.1575 µmol/min/mg (with turanose 6'-phosphate as substrate and MG-1655 (pAP2) grown previously on maltose); 0.1654 µmol/min/mg (with turanose 6'-phosphate as substrate and MG-1655 (pAP2) grown previously on leucrose)
Localisation: cytoplasm; membrane
Subunits: x * 49000, SDS-PAGE
Molecular weight: 49000 Da (x * 49000, SDS-PAGE)
Cloning: plasmids encoding either aglB alone (pAP1) or both aglA and aglB genes (pAP2) expressed in Escherichia coli MG-1655
Names used: AglB; phospho-alpha-glucosidase

Hall, B.G.; Pikis, A.; Thompson, J. Evolution and biochemistry of family 4 glycosidases: implications for assigning enzyme function in sequence annotations (2009), Mol. Biol. Evol., 26, 2487-2497.
Organisms: Symbiobacterium thermophilum IAM 14863
Names used: 6-phospho-alpha-glucosidase; CDMP

Huang, W.; Llano, J.; Gauld, J.W. Redox mechanism of glycosidic bond hydrolysis catalyzed by 6-phospho-alpha-glucosidase: a DFT study (2010), J. Phys. Chem. B, 114, 11196-11206.
Organisms: Bacillus subtilis
Protein: glvA (P54716)
Substrates and products: 1-methyl-alpha-glucopyranoside + H2O -> ?; 6-phospho-beta-D-glucose + H2O -> phosphate + D-glucose (substrate analog); 6-phospho-alpha-glycosides are the preferred substrates of GlvA
Cofactors: NAD+ (dependent on NAD+, the glycosidic bond hydrolysis is initiated by oxidation of the glucopyranose ring at the 3-position to a keto group by the NAD+ molecule bound to the active site)
Metals and ions: Mn2+ (required)
Names used: 6-phospho-alpha-glucosidase; GlvA